MNXR160572: Phosphatidylglycerophosphatase

Reaction: L-1-phosphatidyl-sn-glycerol (MRSA) (MNXM1093948) + phosphate (MNXM9) = 1-(3-sn-phosphatidyl)-sn-glycerol 3-phosphate (MRSA) (MNXM1093956) + H2O (WATER)
Not balanced or not checked.
Compounds:
- L-1-phosphatidyl-sn-glycerol (MRSA) (MNXM1093948; biggM:pg_MRSA)
- phosphate (MNXM9; chebi:43474), HO4P, charge -2, SMILES [H]OP(=O)([O-])[O-]
- 1-(3-sn-phosphatidyl)-sn-glycerol 3-phosphate (MRSA) (MNXM1093956; biggM:pgp_MRSA)
- H2O (WATER; mnx:WATER), H2O, charge 0, SMILES [H]O[H]

The same reaction in each source database:
- BiGG PGPP_MRSA (Phosphatidylglycerophosphatase): Phosphate + L-1-phosphatidyl-sn-glycerol (MRSA) = H2O H2O + 1-(3-sn-phosphatidyl)-sn-glycerol 3-phosphate (MRSA)
